Organism: Homo sapiens
Source: HPA subcellular, additional location

Members (2):
- ARHGAP18, MAP3K7

Category: Nuclear speckles;Plasma membrane